5-aminoimidazole ribonucleotide biosynthesis II

Organism: Escherichia coli K-12 MG1655
Source: EcoCyc 27.1

Identifier: PWY-6122
Pathway class: 5-Aminoimidazole Ribonucleotide Biosynthesis
Part of: superpathway of 5-aminoimidazole ribonucleotide biosynthesis; superpathway of purine nucleotides de novo biosynthesis II
Linked pathways: 5-phospho-α-D-ribose 1-diphosphate -> PRPP biosynthesis; 5-amino-1-(5-phospho-β-D-ribosyl)imidazole -> superpathway of purine nucleotides de novo biosynthesis II -> inosine-5'-phosphate biosynthesis I -> superpathway of thiamine diphosphate biosynthesis I
Evidence: experimental
References: PMID 8501063

Summary:
General Background

In E. coli 5-amino-1-(5-phospho-D-ribosyl)imidazole (AIR) is a key intermediate in the de novo biosynthesis of purine nucleotides and of thiamin. It is synthesized from 5-phospho-α-D-ribose 1-diphosphate (PRPP) in 5 steps, catalyzed by the enzymes amidophosphoribosyltransferase, phosphoribosylamine-glycine ligase, phosphoribosylglycinamide formyltransferase 1 (or phosphoribosylglycinamide formyltransferase 2), phosphoribosylformylglycinamide synthetase and phosphoribosylformylglycinamide cyclo-ligase.

De novo biosynthesis of purines starts with the synthesis of IMP which can be converted to all other purines. In E. coli IMP is synthesized in a total of 11 enzymatic reactions in which the purine ring is formed by stepwise addition of small molecules to PRPP. The first five reactions are shown in this pathway and in pathway 5-aminoimidazole ribonucleotide biosynthesis I. These two pathways illustrate the alternative use of two phosphoribosylglycinamide formyltransferases encoded by purN and purT. The last six reactions are shown in pathway inosine-5'-phosphate biosynthesis I.

In bacteria, genetic studies have indicated that the majority of de novo purine biosynthetic genes are unlinked, but may act as a single unit of regulation controlled by the PurR repressor protein. The purine biosynthetic pathway is also regulated by the products GMP and AMP which allosterically inhibit the first enzyme of the pathway amidophosphoribosyltransferase (PurF). 

About This Pathway

In this variant of the pathway, found in E. coli, the third step is catalyzed by phosphoribosylglycinamide formyltransferase 2. E. coli also has phosphoribosylglycinamide formyltransferase 1 (see pathway 5-aminoimidazole ribonucleotide biosynthesis II), and both enzymes are used, as can be seen in pathway superpathway of 5-aminoimidazole ribonucleotide biosynthesis.

Unlike phosphoribosylglycinamide formyltransferase 1, which utilizes 10-formyl-tetrahydrofolate as the formyl donor, phosphoribosylglycinamide formyltransferase 2 utilizes formate. The two different enzymes share little homology.

Review: Jensen, K.F., G. Dandanell, B. Hove-Jensen, and M. Willemoes (2008) "Nucleotides, Nucleosides and Nucleobases" EcoSal 3.6.2

Reaction steps:
1. 5-phospho-α-D-ribose 1-diphosphate + L-glutamine + H2O => 5-phospho-β-D-ribosylamine + diphosphate + L-glutamate (EC 2.4.2.14; PRPPAMIDOTRANS-RXN)
   enzyme: amidophosphoribosyltransferase, encoded by purF (b2312); cofactors: Mg2+; activated by GTP, GDP; inhibited by p-mercuribenzoate, 6-diazo-5-oxonorleucine, GMP (allosteric), ppGpp (competitive), feruloyl amide (competitive), GDP, AMP (competitive), IMP, iodoacetamide, L-2-amino-4-oxo-5-chloropentanoate, GMP (competitive), ppApp, ADP, XMP, AMP (allosteric); Km ammonia 8800 µM, 5-phospho-α-D-ribose 1-diphosphate 53 µM, L-glutamine 2100 µM, 5-phospho-α-D-ribose 1-diphosphate 67 µM, L-glutamine 1700 µM; evidence: experimental, PMID 372191, 7037784, 7683680, 8120039, 7532005, 7542237, 8663035, 10593947, 10713115, 26070680, 31695193, 30559427. Note: This reaction is composed of two half-reactions involving the hydrolysis of glutamine to produce glutamate and ammonia, and the amination of 5-phospho-α-D-ribose 1-diphosphate (PRPP) to produce 5-phospho-β-D-ribosyl-amine (PRA) and diphosphate.  The glutamine and ammonia-dependent activities are subject to end-product inhibiton by AMP and GMP. Inhibition was competitive with respect to PRPP, but only GMP showed cooperativity for PRPP binding. GMP was more effective as an inhibitor than AMP. When used in combination, AMP and GMP acted synergystically. The glutamine-dependent activity was oxygen-sensitive and was also inactivated by p-mercuribenzoate and iodoacetamide [PMID 372191].  The glutamine-dependent activity showed pH optima of 6.6-7.7 in phosphate buffer and 7.8-8.6 in Tris buffer. The pH optimum of 8.5 for the ammonia-dependent activity indicated that ammonia, rather than ammonium, is the substrate for PRA synthesis [PMID 372191].
2. ATP + 5-phospho-β-D-ribosylamine + glycine => H+ + ADP + phosphate + N1-(5-phospho-β-D-ribosyl)glycinamide (EC 6.3.4.13; GLYRIBONUCSYN-RXN)
   enzyme: phosphoribosylamine—glycine ligase, encoded by purD (b4005); inhibited by 5-phospho-β-D-ribosylamine (competitive), β-alanine (competitive), AMP-PCP (competitive); Km ADP 6.4 µM, phosphate 0.54 µM, N1-(5-phospho-β-D-ribosyl)glycinamide 30 µM, glycine 270 µM, 5-phospho-β-D-ribosylamine 70 µM, ATP 170 µM; evidence: experimental, PMID 2182115. Note: Enzyme activity was determined using coupled assays. In the forward direction pyruvate kinase and lactate dehydrogenase were used, and in the reverse direction hexokinase and glucose-6-phosphate dehydrogenase were used in the coupled assays. The enzyme was highly specific for glycine [PMID 2182115].  The Km values shown for ATP and ADP are for MgATP and MgADP, respectively [PMID 2182115].
3. N1-(5-phospho-β-D-ribosyl)glycinamide + formate + ATP => H+ + phosphate + N2-formyl-N1-(5-phospho-β-D-ribosyl)glycinamide + ADP (EC 6.3.1.21; GARTRANSFORMYL2-RXN)
   enzyme: phosphoribosylglycinamide formyltransferase 2, encoded by purT (b1849); cofactors: Co2+, Mn2+, Mg2+; Km formate 319 µM, N1-(5-phospho-β-D-ribosyl)glycinamide 10.1 µM; evidence: experimental, PMID 8117714. Note: The enzyme was specific for the β-isomer of 5-phospho-ribosyl-glycineamide. It was also specific for formate and ATP as formyl donor, and NTP, respectively. The kinetic parameters shown here were determined at pH 8.0 [PMID 8117714].  An equilibrium constant for the forward reaction of 2.0 +/- 0.35 x 10^6 at 25°C suggested low reversibility [PMID 8117714].  Co2+ and Mn2+ could substitute for Mg2+ [PMID 8117714].
4. ATP + N2-formyl-N1-(5-phospho-β-D-ribosyl)glycinamide + L-glutamine + H2O => H+ + ADP + phosphate + 2-(formamido)-N1-(5-phospho-β-D-ribosyl)acetamidine + L-glutamate (EC 6.3.5.3; FGAMSYN-RXN)
   enzyme: phosphoribosylformylglycinamide synthetase, encoded by purL (b2557); cofactors: Mg2+; evidence: experimental, PMID 2659070. Note: The enzyme can utilize ammonia in place of glutamine as nitrogen donor, similar to other amidotransferases. However the Km for ammonium chloride was 1.0 M at pH 8.0 and the Vmax was 2% of the Vmax for the glutamine reaction [PMID 2659070].  Glutamate was found to be a competitive inhibitor with respect to glutamine, and noncompetitive with 5'-phosphoribosyl-N-formylglycineamide (FGAR) and MgATP [PMID 2659070].
5. ATP + 2-(formamido)-N1-(5-phospho-β-D-ribosyl)acetamidine => H+ + ADP + phosphate + 5-amino-1-(5-phospho-β-D-ribosyl)imidazole (EC 6.3.3.1; AIRS-RXN)
   enzyme: phosphoribosylformylglycinamide cyclo-ligase, encoded by purM (b2499); cofactors: K+, Mg2+; inhibited by 5-amino-1-(5-phospho-β-D-ribosyl)imidazole, phosphate, ADP (competitive), ADP; Km ATP 73 µM, ATP 65 µM, 2-(formamido)-N1-(5-phospho-β-D-ribosyl)acetamidine 27 µM; evidence: experimental, PMID 3530323. Note: The Km for ATP shown here is for MgATP [PMID 3530323].

Genes (5): purF, purD, purT, purL, purM
